Organism: Pseudomonas aeruginosa PAO1
Location: Outer Membrane
General function: secretion, transport, protein transport
Specific function: transporter activity

Protein: Alkaline protease secretion outer membrane protein AprF precursor (aprF, PA1248)